Mir196b (MGI:MGI:3618741)
GO-CAM causal activity model. Organism: Mus musculus.

Annotated activities:
- Mir196b acts causally upstream of or within negative regulation of gene expression [direct assay: PMID 15105502]
- Mir196b acts causally upstream of or within miRNA-mediated gene silencing by mRNA destabilization [direct assay: PMID 15105502]